Transforming growth factor B (TGFB) signaling pathway and its context-dependent regulation
TGF-β Family Signaling in the Control of Cell Proliferation and Survival. Yun Zhang, et al. Cold Spring Harb Perspect Biol. 2017 Apr;9(4):a022145. PMC5378054, F1

The transforming growth factor β (TGF-β) signaling pathway and its context-dependent regulation. (Left) A schematic diagram of TGF-β signaling. (Right) TGF-β signaling is regulated at several levels by context-dependent factors: (1) Different combinations of paired type I and type II receptors allow for diverse ligand binding as well as intracellular signaling. (2) Accessory proteins at the plasma membrane that regulate the binding efficiency and specificity of TGF-β to their receptors influence downstream responses. (3) Proteins that regulate the recruitment and access of R-Smads to TGF-β receptors. (4) Several proteins regulate TGF-β signaling by posttranslational modification of R-Smads or by preventing their association with TGF-β receptors. (5) A specific TGF-β response can be determined by the expression and activity of transcription cofactors.

Automatic matches of the figure's words to Homo sapiens gene names (unchecked): C9, SMURF1, NEDD4L
